MNXR204494: reaction in the MetaNetX namespace

Reaction: S-adenosyl-L-homocysteine + D-glucuronate + cerivastatin-M31 + H(+) = S-adenosyl-L-methionine + cerivastatin-M23-glucuronide
Mass and charge balanced.
Compounds:
- S-adenosyl-L-homocysteine (MNXM1102167; chebi:57856), C14H20N6O5S, charge 0, SMILES NC1=NC=NC2=C1N=CN2[C@@H]1O[C@H](CSCC[C@H]([NH3+])C(=O)[O-])[C@@H](O)[C@H]1O
- D-glucuronate (MNXM1105765; chebi:58720), C6H9O7, charge -1, SMILES O=C([O-])[C@H]1OC(O)[C@H](O)[C@@H](O)[C@@H]1O
- cerivastatin-M31 (MNXM1582206; vmhM:crvsm31), C26H31FNNaO5, charge 0, SMILES COCC1=C(C2=CC=C(F)C=C2)C(C=CC2CC([O-])CC(=O)O2)=C(C(C)C)N=C1C(C)CO.[Na+]
- H(+) (MNXM1; mnx:PROTON), H, charge 1, SMILES [H+]
- S-adenosyl-L-methionine (MNXM1363767; chebi:59789), C15H23N6O5S, charge 1, SMILES C[S+](CC[C@H]([NH3+])C(=O)[O-])C[C@H]1O[C@@H](N2C=NC3=C2N=CN=C3N)[C@H](O)[C@@H]1O
- cerivastatin-M23-glucuronide (MNXM1582270; vmhM:cvm23gluc), C31H38FNNaO12, charge -1, SMILES COCC1=C(C(C)COC2OC(C(=O)[O-])C(O)C(O)C2O)N=C(C(C)C)C(/C=C/C(O)CC(O)C(=O)[O-])=C1C1=CC=C(F)C=C1.[Na+]

The same reaction in each source database:
- VMH CRVSM31hc: S-Adenosyl-L-methionine + cerivastatin-M23-glucuronide => S-Adenosyl-L-homocysteine + h + D-glucuronate + cerivastatin-M31
